Subunit: CHEBI:64482
Organism: Homo sapiens

Complexes listed under this subunit:
Outer_mitochondrial_membrane: CHEBI:16038, CHEBI:28874, CHEBI:64482 [SIGNOR]
Inner_mitochondrial_membrane: CHEBI:16038, CHEBI:28494, CHEBI:64482 [SIGNOR]